Equation: 8-amino-8-demethylriboflavin + 2 S-adenosyl-L-methionine = roseoflavin + 2 S-adenosyl-L-homocysteine + 2 H(+)
Left side:
- 8-amino-8-demethylriboflavin [8-amino-8-demethylriboflavin(1−)]: CHEBI:136518; formula C16H18N5O6, charge -1; SMILES Cc1cc2nc3c(=O)[n-]c(=O)nc-3n(C[C@H](O)[C@H](O)[C@H](O)CO)c2cc1N
- 2 x S-adenosyl-L-methionine [S-adenosyl-L-methionine zwitterion]: CHEBI:59789; formula C15H23N6O5S, charge 1; SMILES C[S+](CC[C@H]([NH3+])C(=O)[O-])C[C@H]1O[C@@H](n2cnc3c(N)ncnc32)[C@H](O)[C@@H]1O
Right side:
- roseoflavin [roseoflavin(1−)]: CHEBI:136521; formula C18H22N5O6, charge -1; SMILES Cc1cc2nc3c(=O)[n-]c(=O)nc-3n(C[C@H](O)[C@H](O)[C@H](O)CO)c2cc1N(C)C
- 2 x S-adenosyl-L-homocysteine [S-adenosyl-L-homocysteine zwitterion]: CHEBI:57856; formula C14H20N6O5S, charge 0; SMILES Nc1ncnc2c1ncn2[C@@H]1O[C@H](CSCC[C@H]([NH3+])C(=O)[O-])[C@@H](O)[C@H]1O
- 2 x H(+) [hydron]: CHEBI:15378; formula H, charge 1; SMILES [H+]
Reaction SMILES (left to right): CC1=CC2=C(C=C1N)N(C[C@H](O)[C@H](O)[C@H](O)CO)C1=NC(=O)[N-]C(=O)C1=N2.C[S+](CC[C@H]([NH3+])C(=O)[O-])C[C@H]1O[C@@H](N2C=NC3=C2N=CN=C3N)[C@H](O)[C@@H]1O.C[S+](CC[C@H]([NH3+])C(=O)[O-])C[C@H]1O[C@@H](N2C=NC3=C2N=CN=C3N)[C@H](O)[C@@H]1O>>CC1=CC2=C(C=C1N(C)C)N(C[C@H](O)[C@H](O)[C@H](O)CO)C1=NC(=O)[N-]C(=O)C1=N2.NC1=NC=NC2=C1N=CN2[C@@H]1O[C@H](CSCC[C@H]([NH3+])C(=O)[O-])[C@@H](O)[C@H]1O.NC1=NC=NC2=C1N=CN2[C@@H]1O[C@H](CSCC[C@H]([NH3+])C(=O)[O-])[C@@H](O)[C@H]1O.[H+].[H+]
Status: approved, chemically balanced.

Enzymes curated in Swiss-Prot (1 proteins, 1 organisms):
- Streptomyces davaonensis (strain DSM 101723 / JCM 4913 / KCC S-0913 / 768): rosA (K4RFM2; experimental; PMID:21911488, PMID:26913589)

Literature: PMID:21911488, PMID:26913589

Enzyme classification: EC 2.1.1.343, 8-amino-8-demethylriboflavin N,N-dimethyltransferase
Cross-references: MetaCyc RXN-18564; KEGG R11778
Comment: Multi-step reaction: RHEA:53416 and RHEA:53420
Rhea entry RHEA:51944.
